prolonged, estrus cycle leads to Increased, circulating estrogen levels
Key event relationship 1111, AOP-Wiki
Upstream event: prolonged, estrus cycle
Downstream event: Increased, circulating estrogen levels

Part of:
- GnRH pulse disruption leading to mammary adenomas and carcinomas in the SD rat. (AOP 168)
- GnRH pulse disruption leading to pituitary adenomas and carcinomas in the SD rat. (AOP 169)